3-phenylpropanoate degradation in Pseudomonas putida (Arthrobacter siderocapsulatus)

Class: Aromatic compound metabolism

Member: 2,3-dihydroxyphenylpropionate/2,3-dihydroxicinnamic acid 1,2-dioxygenase 1, gene mhpB1, UniProt Q400K4, EC 1.13.11.16
  3-(2,3-dihydroxyphenyl)propanoate + O2 = (2Z,4E)-2-hydroxy-6-oxonona-2,4-dienedioate + H(+) [RHEA:23840]
  (2E)-3-(2,3-dihydroxyphenyl)prop-2-enoate + O2 = (2Z,4E,7E)-2-hydroxy-6-oxonona-2,4,7-trienedioate + H(+) [RHEA:25054]
  Cofactors: Fe(2+)
  Function: Catalyzes the non-heme iron(II)-dependent oxidative cleavage of 2,3-dihydroxyphenylpropionic acid and 2,3-dihydroxicinnamic acid into 2-hydroxy-6-ketononadienedioate and 2-hydroxy-6-ketononatrienedioate, respectively.
  Evidence for the pathway: by sequence model
Member: 2,3-dihydroxyphenylpropionate/2,3-dihydroxicinnamic acid 1,2-dioxygenase 2, gene mhpB2, UniProt Q9F9U5, EC 1.13.11.16
  3-(2,3-dihydroxyphenyl)propanoate + O2 = (2Z,4E)-2-hydroxy-6-oxonona-2,4-dienedioate + H(+) [RHEA:23840]
  (2E)-3-(2,3-dihydroxyphenyl)prop-2-enoate + O2 = (2Z,4E,7E)-2-hydroxy-6-oxonona-2,4,7-trienedioate + H(+) [RHEA:25054]
  Cofactors: Fe(2+)
Member: 2-hydroxy-6-oxononadienedioate/2-hydroxy-6-oxononatrienedioate hydrolase 1, gene mhpC1, UniProt Q49KF8, EC 3.7.1.14
  (2Z,4E)-2-hydroxy-6-oxonona-2,4-dienedioate + H2O = (2Z)-2-hydroxypenta-2,4-dienoate + succinate + H(+) [RHEA:34187]
  (2Z,4E,7E)-2-hydroxy-6-oxonona-2,4,7-trienedioate + H2O = (2Z)-2-hydroxypenta-2,4-dienoate + fumarate + H(+) [RHEA:34191]
  Function: Catalyzes the cleavage of the C5-C6 bond of 2-hydroxy-6-oxononadienedioate and 2-hydroxy-6-oxononatrienedioate, a dienol ring fission product of the bacterial meta-cleavage pathway for degradation of phenylpropionic acid.
  Evidence for the pathway: by sequence model
Member: 2-hydroxy-6-oxononadienedioate/2-hydroxy-6-oxononatrienedioate hydrolase 2, gene mhpC2, UniProt Q400K3, EC 3.7.1.14
  (2Z,4E)-2-hydroxy-6-oxonona-2,4-dienedioate + H2O = (2Z)-2-hydroxypenta-2,4-dienoate + succinate + H(+) [RHEA:34187]
  (2Z,4E,7E)-2-hydroxy-6-oxonona-2,4,7-trienedioate + H2O = (2Z)-2-hydroxypenta-2,4-dienoate + fumarate + H(+) [RHEA:34191]
  Function: Catalyzes the cleavage of the C5-C6 bond of 2-hydroxy-6-oxononadienedioate and 2-hydroxy-6-oxononatrienedioate, a dienol ring fission product of the bacterial meta-cleavage pathway for degradation of phenylpropionic acid.
  Evidence for the pathway: by sequence model
Member: 2-keto-4-pentenoate hydratase 1, gene mhpD1, UniProt Q400K2, EC 4.2.1.80
  (S)-4-hydroxy-2-oxopentanoate = (2Z)-2-hydroxypenta-2,4-dienoate + H2O [RHEA:22580]
  Cofactors: a divalent metal cation
  Function: Catalyzes the conversion of 2-hydroxypentadienoic acid (enolic form of 2-oxopent-4-enoate) to 4-hydroxy-2-ketopentanoic acid.
  Evidence for the pathway: by sequence model
Member: 2-keto-4-pentenoate hydratase 2, gene mhpD2, UniProt Q49KF9, EC 4.2.1.80
  (S)-4-hydroxy-2-oxopentanoate = (2Z)-2-hydroxypenta-2,4-dienoate + H2O [RHEA:22580]
  Cofactors: a divalent metal cation
  Function: Catalyzes the conversion of 2-hydroxypentadienoic acid (enolic form of 2-oxopent-4-enoate) to 4-hydroxy-2-ketopentanoic acid.
  Evidence for the pathway: by sequence model
Member: 2-keto-4-pentenoate hydratase 3, gene mhpD3, UniProt Q706S1, EC 4.2.1.80
  (S)-4-hydroxy-2-oxopentanoate = (2Z)-2-hydroxypenta-2,4-dienoate + H2O [RHEA:22580]
  Cofactors: a divalent metal cation
  Function: Catalyzes the conversion of 2-hydroxypentadienoic acid (enolic form of 2-oxopent-4-enoate) to 4-hydroxy-2-ketopentanoic acid.
  Evidence for the pathway: by sequence model
